EC 4.1.2.23, 3-deoxy-D-manno-octulosonate aldolase (SABIO-RK enzyme)
Other names: 3-deoxy-D-manno-octulosonate D-arabinose-lyase (pyruvate-forming); 2-keto-3-deoxyoctonate aldolase; KDOaldolase; 3-deoxyoctulosonic aldolase; 2-keto-3-deoxyoctonic aldolase; 3-deoxy-D-manno-octulosonic aldolase; 3-deoxy-D-manno-octulosonate D-arabinose-lyase
Class: Lyases > Carbon-carbon lyases > Aldehyde-lyases

Reactions measured:
- 3-Deoxy-D-manno-octulosonate <-> Pyruvate + D-Arabinose
- 3-Deoxy-L-manno-octulosonate <-> Pyruvate + L-Arabinose